# TEC (tec protein tyrosine kinase)

Organism: Homo sapiens
Source: iPTMnet

Substrates (phosphorylation sites) (7):
- GRB10 (growth factor receptor bound protein 10): Y67 (neXtProt); Y67 (UniProt); PMID 9753425
- PTPN18 (protein tyrosine phosphatase non-receptor type 18): Y281 (HPRD); Y303 (HPRD); Y354 (HPRD); PMID 14679216
- TEC (tec protein tyrosine kinase): Y206 (HPRD); Y206 (SIGNOR); Y206 (UniProt); Y519 (UniProt); PMID 12573241, 19690332
- PLCG2 (phospholipase C gamma 2): Y753 (neXtProt); Y759 (neXtProt); PMID 15184383
- BTK (Bruton tyrosine kinase): Y223 (HPRD); Y223 (SIGNOR); PMID 11598012, 12445832, 12573241, 16497976, 8629002, 8630736
- BMX (BMX non-receptor tyrosine kinase): Y216 (HPRD); Y224 (HPRD); Y216 (SIGNOR); Y224 (SIGNOR); PMID 12573241
- FGF2 (fibroblast growth factor 2): Y215 (neXtProt); Y257 (neXtProt); Y215 (UniProt); PMID 20230531
